HCl hydrolysis of l-dopamine (DA)-protein conjugates and DA-protein melanin
The Oxidative Pathway to Dopamine–Protein Conjugates and Their Pro-Oxidant Activities: Implications for the Neurodegeneration of Parkinson’s Disease. Kazumasa Wakamatsu, et al. Int J Mol Sci. 2019 May;20(10):2575. PMC6567298, F1

HCl hydrolysis of l-dopamine (DA)-protein conjugates and DA-protein melanin. Binding via Cys residues in proteins was formed by oxidation using Fe(III) or Cu(II) as well as tyrosinase.
